GluR regulon
Caulobacter crescentus CB15, RegPrecise 3

Biological process: Carbohydrate metabolism
Effector: Glucose
Regulator family: LacI
Regulator locus tag: CC2053
Regulog: GluR - Caulobacterales
Regulator type: Transcription factor
Size: 14 genes in 6 operons
Method: comparative genomics reconstruction; positions are relative to the first gene's start codon

Regulated operons:
Operon pykA
  Site: TAACGTCAACGTTGTCAGGT at -216 (score 5.1)
  pykA (CC2051): Pyruvate kinase (EC 2.7.1.40)
Operon sucC-sucD-sucA-sucB
  Site: TTATGACAACGTTGCCATTG at -259 (score 5.9)
  sucC (CC0337): Succinyl-CoA ligase [ADP-forming] beta chain (EC 6.2.1.5)
  sucD (CC0338): Succinyl-CoA ligase [ADP-forming] alpha chain (EC 6.2.1.5)
  sucA (CC_0339): 2-oxoglutarate dehydrogenase E1 component (EC 1.2.4.2)
  sucB (CC0340): Dihydrolipoamide succinyltransferase component (E2) of 2-oxoglutarate dehydrogenase complex (EC 2.3.1.61)
Operon gnl-gfo-xylB
  Site: CGGTGACATCGCTGTCATGG at -56 (score 5.1)
  gnl (CC1224): Gluconolactonase (EC 3.1.1.17)
  gfo (CC1225): Glucose--fructose oxidoreductase precursor (EC 1.1.99.28) (GFOR)
  xylB (CC1226): Endo-1,4-beta-xylanase (EC 3.2.1.8)
Operon gluR
  Site: CCATGACAGCCTTGTCATGG at -67 (score 6.3)
  gluR (CC2053): Predicted transcriptional regulator for central carbohydrate metabolism, LacI family
Operon zwf-pgl-edd-glk
  Site: TCATGACAACGTTGTCATAG at -73 (score 6.5)
  zwf (CC2057): Glucose-6-phosphate 1-dehydrogenase (EC 1.1.1.49)
  pgl (CC2056): 6-phosphogluconolactonase (EC 3.1.1.31), eukaryotic type
  edd (CC2055): Phosphogluconate dehydratase (EC 4.2.1.12)
  glk (CC2054): Glucokinase (EC 2.7.1.2)
Operon ppdK
  Site: GCCGGACAACGTTGTCATTG at -198 (score 5.9)
  ppdK (CC1471): Pyruvate,phosphate dikinase (EC 2.7.9.1)
